Receptor: PCDHGB1
Organism: Homo sapiens
Protein name: Protocadherin gamma-B1

Ligands in cell-cell communication lists:
PCDHGB1 (Protocadherin gamma-B1): listed by CellChatDB v2, ConnectomeDB2025; PCDH signalling; cell-cell contact; inferred from the human pair; PMID 35253643, 32694982, 25171406
PCDHA10 (Protocadherin alpha-10): listed by NicheNet v2
PCDHA12 (Protocadherin alpha-12): listed by NicheNet v1; predicted
PCDHA2 (Protocadherin alpha-2): listed by NicheNet v2
PCDHA4 (Protocadherin alpha-4): listed by NicheNet v1; predicted
PCDHA6 (Protocadherin alpha-6): listed by NicheNet v1; predicted
PCDHA7 (Protocadherin alpha-7): listed by NicheNet v1; predicted